Ortholog: zinc finger protein 142
KEGG ortholog K24851
Symbol: ZNF142

Diseases:
Syndromic neurodevelopmental disorder (H02459)

Functional classification:
KEGG Orthology (KO) > Brite Hierarchies > Protein families: genetic information processing > Transcription factors
Transcription factors > Eukaryotic type > Zinc finger > Cys2His2 others

Genes in model organisms:
Homo sapiens (human): ZNF142
Mus musculus (house mouse): Zfp142
Rattus norvegicus (rat): Zfp142
Danio rerio (zebrafish): znf142

References:
Tommerup N and Vissing H. Isolation and fine mapping of 16 novel human zinc finger-encoding cDNAs identify putative candidate genes for developmental and malignant disorders. Genomics 27:259-64 (1995) PMID:7557990
